Reaction catalysed:
- L-seryl-[Goodpasture antigen-binding protein] + ATP = O-phospho-L-seryl-[Goodpasture antigen-binding protein] + ADP + H(+)
- L-threonyl-[Goodpasture antigen-binding protein] + ATP = O-phospho-L-threonyl-[Goodpasture antigen-binding protein] + ADP + H(+)
Rhea reactions: L-seryl-[Goodpasture antigen-binding protein] + ATP = O-phospho-L-seryl-[Goodpasture antigen-binding protein] + ADP + H(+) (RHEA:12953); L-threonyl-[Goodpasture antigen-binding protein] + ATP = O-phospho-L-threonyl-[Goodpasture antigen-binding protein] + ADP + H(+) (RHEA:56924)

This is EC 2.7.11.9, [Goodpasture-antigen-binding protein] kinase.
Other names: Goodpasture antigen-binding protein kinase; GPBPK; GPBP kinase
Class: Transferases (EC 2.-.-.-) > Transferring phosphorus-containing groups (EC 2.7.-.-) > Protein-serine/threonine kinases (EC 2.7.11.-)
Comments:
- This serine/threonine kinase specifically binds to and phosphorylates the N-terminal region of the human Goodpasture antigen, which is located on the alpha3 chain of collagen IV and is involved in autoimmune disease.
- Formerly EC 2.7.1.37.
